MNXR164747: reaction in the MetaNetX namespace

Reaction: a holo acp domain within a [polyketide synthase] (MNXM3339) + protoansatrienin (MNXM819328) = nonaketide-[ansatrienin PKS] (MNXM743963)
Mass and charge balanced.
Compounds:
- a holo acp domain within a [polyketide synthase] (MNXM3339; metacycM:Polyketide-ACP-Proteins), C14H25N3O8PS*2, charge -1, SMILES [*]N[C@@H](COP(=O)([O-])OCC(C)(C)[C@@H](O)C(=O)NCCC(=O)NCCS)C([*])=O
- protoansatrienin (MNXM819328; metacycM:CPD-21977), C25H33NO5, charge 0, SMILES C/C1=C/CCC2=CC(O)=CC(=C2)NC(=O)C[C@@H](O)/C=C/C=C/C=C/C[C@H](O)[C@H](C)[C@H]1O
- nonaketide-[ansatrienin PKS] (MNXM743963; metacycM:Nonaketide-Ansatrienin-PKS), C39H58N4O13PS*2, charge -1, SMILES [*]N[C@@H](COP(=O)([O-])OCC(C)(C)[C@@H](O)C(=O)NCCC(=O)NCCSC(=O)C[C@@H](O)/C=C/C=C/C=C/C[C@H](O)[C@H](C)[C@@H](O)/C(C)=C/CCC1=CC(O)=CC(N)=C1)C([*])=O
EC numbers: 2.3.1.M78

The same reaction in each source database:
- MetaCyc RXN-20328: nonaketide-[ansatrienin PKS] => protoansatrienin + a holo acp domain within a [polyketide synthase]
